MNXR104703: Triacylglycerol acylhydrolase (18:1(9Z)/18:1(9Z)/18:1(11Z))

Reaction: (9Z)-octadecenoate + 1,2-Diacyl-sn-glycerol (1,2-di-(9Z)-octadecenoyl, 18:1(9Z)/18:1(9Z)) = Triacylglycerol (18:1(9Z)/18:1(9Z)/18:1(11Z)) + H2O
Not balanced or not checked.

The same reaction in each source database:
- BiGG TAGAH1819Z1819Z18111Z (Triacylglycerol acylhydrolase (18:1(9Z)/18:1(9Z)/18:1(11Z))): H+ + Octadecenoate (n-C18:1) + 1,2-Diacyl-sn-glycerol (1,2-di-(9Z)-octadecenoyl, 18:1(9Z)/18:1(9Z)) = H2O H2O + Triacylglycerol (18:1(9Z)/18:1(9Z)/18:1(11Z))
